Idi2 (MGI:MGI:2444315)
Organism: Mus musculus
Type: Gene Ontology causal activity model

Annotated activities:
- Idi2 has isopentenyl-diphosphate delta-isomerase activity [sequence orthology: GO_REF:0000008]
- Idi2 acts causally upstream of or within isopentenyl diphosphate metabolic process [sequence orthology: GO_REF:0000008]
- Idi2 acts causally upstream of or within negative regulation of cholesterol biosynthetic process [mutant phenotype: PMID 17202134]
Other statements:
- Idi2 (located in peroxisome) [sequence orthology: GO_REF:0000008]